L-threonine biosynthesis in Rhizobium etli (strain CIAT 652)

Class: Amino-acid biosynthesis

Sub-pathway: L-threonine from L-aspartate
Step 4 of 5: Homoserine kinase, gene thrB (RHECIAT_CH0001057), UniProt B3PSC0, EC 2.7.1.39
  L-homoserine + ATP = O-phospho-L-homoserine + ADP + H(+) [RHEA:13985]
  Evidence for the pathway: by sequence model
